Gut-brain communicates with the brain mainly via three pathways of the microbiota–gut–brain axis
Gut-Brain Psychology: Rethinking Psychology From the Microbiota–Gut–Brain Axis. Shan Liang, et al. Front Integr Neurosci. 2018;12:33. PMC6142822, F3

The gut-brain communicates with the brain mainly via three pathways of the microbiota–gut–brain axis. First, the gut microbiota influences the synthesis and secretion of neurotransmitters, including 5-HT, GABA, DA, NE, Glu, and ACh. Gut signals can activate the ENS and primary afferents as well as transmit messages to the brain through the vagus nerve and the sympathetic nervous system. Second, the gut microbiota impacts the concentration and function of neuropeptides that include neuropeptides, gut peptides, OT, and opioid peptides and neurohormones, such as melatonin, communicating with the brain through the neuroendocrine pathway, including the HPA axis and hypothalamus-pituitary-other peripheral glands axis. Third, the gut microbiota regulates the function of TJs and TLRs in the gut barrier and BBB, adjusts the differentiation of lymphocytes, and impacts the brain via the immune pathway. Additionally, the bioactive products of the microbiota also influence the microbiota–gut–brain axis. The five influential factors on the left protect the microbiota and the mucous layer, leading to the production of beneficial substances, such as SCFA, by the microbiota, which results in an anti-inflammatory environment; meanwhile, the five factors on the right are likely to interrupt the normal function of the gut-brain, which can induce mucus loss and microbiota disturbance, leading to the production of harmful substances such as lipopolysaccharide and NH3 and resulting in a pro-inflammatory environment. NP, Neuropeptides; GP, Gut peptides; OP, Opioid peptides; MT, Melatonin; LPS, lipopolysaccharide; MC, M cell; EC, Enteroendocrine cell.

Text mining of the figure suggests these Homo sapiens genes: BDNF, TGFA, IL16
